Relations of Homo sapiens CPNE2 in Comparative Toxicogenomics Database, through Pathway Commons
This database curates links between chemicals and genes. Its gene-to-gene pairs are inferred by rule, often only because both genes are linked to the same chemical, so the cited papers may not show a direct effect.

CPNE2 has its expression controlled by NOG [PMID 27188386].
CPNE2 is affected by 2,3,7,8-tetrachlorodibenzodioxine [PMID 20106945, 21632981, 32277265]; 2-palmitoylglycerol [PMID 37199045]; N(alpha)-methyl-L-tryptophan [PMID 31054353]; N-methyl-4-phenylpyridinium [PMID 24810058]; O-methyleugenol [PMID 32234424]; S-(1,2-dichlorovinyl)-L-cysteine [PMID 35811015]; aflatoxin B1 [PMID 27153756, 30157460]; all-trans-retinoic acid [PMID 21934132, 33167477]; belinostat [PMID 27188386]; benzo[a]pyrene [PMID 27901495]; benzo[e]pyrene [PMID 30157460]; bisphenol A [PMID 31601247]; cadmium atom [PMID 35301059]; cyclosporin A [PMID 20106945, 25562108]; diazinon [PMID 22964155]; dorsomorphin [PMID 27188386]; doxorubicin [PMID 29803840]; entinostat [PMID 27188386]; ivermectin [PMID 32959892]; lipopolysaccharide [PMID 35811015]; methapyrilene [PMID 30157460]; paracetamol [PMID 21420995, 22230336]; perfluorooctanoic acid [PMID 36326898]; potassium chromate [PMID 22714537]; quercetin [PMID 21632981].
CPNE2 is affected by sodium arsenite [PMID 30528433, 34032870]; sunitinib [PMID 31533062]; trichostatin A [PMID 24935251, 26272509, 27188386]; valproic acid [PMID 25979313, 29154799].